PDS3, phytoene desaturase 3 (Arabidopsis thaliana)
==================================================

Lipid-related gene in the LIPID MAPS Proteome Database (LMP009650). Gene ID 827061. UniProt F4JUN0, Q07356.

Synonyms: DL3145C; FCAALL.28; PDE226; PDS; PDS3; PHYTOENE DESATURASE; phytoene desaturase 3; PIGMENT DEFECTIVE 226
Summary: Encodes phytoene desaturase (phytoene dehydrogenase), an enzyme that catalyzes the desaturation of phytoene to zeta-carotene during carotenoid biosynthesis. Processed protein is localized to the plastid.
GO function: oxidoreductase activity, acting on paired donors, with incorporation or reduction of molecular oxygen (IEA)
GO process: carotenoid biosynthetic process (IEA)
Domains: Amine oxidase; Phytoene_desaturase